Compound: N6-Alkylaminopurine
KEGG compound C02860

Properties
  Formula: C5H4N5R

Reactions
  UDP-glucose + N6-Alkylaminopurine <=> UDP + N6-Alkylaminopurine-7-beta-D-glucoside (R04071, EC 2.4.1.118)
  UDP-glucose + N6-Alkylaminopurine <=> UDP + N6-Alkylaminopurine-9-beta-D-glucoside (R08369, EC 2.4.1.118)

Comment
  Generic compound in reaction hierarchy

Cross-references
  PubChem: 5798
  ChEBI: 17524
